Pyruvate metabolism

Organism: Homo sapiens
Source: Reactome R-HSA-70268; GO: pyruvate biosynthetic process (GO:0042866)

Parent pathway: Aerobic respiration and respiratory electron transport
Contains the pathways:
- PDH complex synthesizes acetyl-CoA from PYR
- Regulation of pyruvate metabolism

Pyruvate sits at an intersection of key pathways of energy metabolism. It is the end product of glycolysis and the starting point for gluconeogenesis and can be generated by the transamination of alanine. The pyruvate dehydrogenase complex can convert it to acetyl CoA (Reed and Hackert 1990), which can enter the TCA cycle or serve as the starting point for the syntheses of long-chain fatty acids, steroids, and ketone bodies depending on the tissue and metabolic state in which it is formed. It also plays a central role in balancing the energy needs of various tissues in the body. Under conditions in which oxygen supply is limiting, e.g., in exercising muscle, or in the absence of mitochondria, e.g., in red blood cells, re-oxidation of NADH produced by glycolysis cannot be coupled to the generation of ATP. Instead, re-oxidation is coupled to the reduction of pyruvate to lactate. This lactate is released into the blood and taken up primarily by the liver, where it is oxidized to pyruvate and can be used for gluconeogenesis (Cori 1981). For a recent review, see Prochownik & Wang, 2021.
PMID: 33808495, 7273846, 2188967

Steps in order:

Step 1. ME1 tetramer decarboxylates MAL to PYR
NADP-dependent malic enzyme (ME1, aka c-NADP-ME) is a cytosolic enzyme that oxidatively decarboxylates (S)-malate (MAL) to pyruvate (PYR) and CO2 using NADP+ as cofactor (Zelewski & Swierczynski, 1991). ME1 exists as a dimer of dimers (Murugan & Hung, 2012; Hsieh et al., 2014), and a divalent metal such as Mg2+ or Mn2+ is essential for catalysis (Bukato et al., 1995; Chang & Tong, 2003). In tumor cells, the reduction of ME1 gene expression or the inhibition of its activity resulted in decreases in proliferation, epithelial-to-mesenchymal transition, and in vitro migration, and conversely, in promotion of oxidative stress, apoptosis and cellular senescence (reviewed by Simmen et al., 2020).
Malic enzymes (MEs) are a family of homotetrameric enzymes that catalyze the reversible oxidative decarboxylation of L-malate to pyruvate, with a simultaneous reduction of NAD(P)+ to NAD(P)H. As MEs generate NADPH and NADH, they may play roles in energy production and reductive biosynthesis. Humans possess three ME isoforms: ME1 is cytosolic and utilizes NADP+, ME3 is mitochondrial and can utilize NADP+, and ME2 is mitochondrial and can utilize either NAD+ or NADP+ (Chang & Tong, 2003; Murugan & Hung, 2012).
Inputs: MAL + NADP+
Outputs: NADPH + CO2 + Pyruvate + H+
Location: cytosol
Enzyme or catalyst: ME1 tetramer, malate dehydrogenase (decarboxylating) (NADP+) activity (EC 1.1.1.40)
Inhibitors (-): p-S336-ME1
Where:
  MAL = (S)-malate(2-)
  ME1 tetramer = complex of 2 ME1 dimer
  ME1 dimer = complex of 2 ME1:Mg2+/Mn2+
  ME1:Mg2+/Mn2+ = complex of ME1, Mg2+/Mn2+
  Mg2+/Mn2+ = any of Mg2+, Mn2+
  p-S336-ME1: with O-phospho-L-serine at 336
PMID: 14596586, 24998673, 7757881, 1935931, 23284632, 33064660
Follows, from another pathway: SLC25A10 mediates exchange of malate and phosphate (in Organic anion transport by SLC5/17/25 transporters); (S)-malate(in) + 2-oxoglutarate(out) => (S)-malate(out) + 2-oxoglutarate(in) (in Organic anion transport by SLC5/17/25 transporters); ME1 tetramerizes (in Regulation of pyruvate metabolism)
Next: step 9, step 5, step 7

Step 2. PXLP-K314-GPT transaminates L-Ala to form PYR
Cytosolic glutamic-pyruvate transaminase (alanine aminotransferase) (GPT) catalyzes the reversible reaction of alanine and 2-oxoglutarate (alpha-ketoglutarate) to form pyruvate and glutamate (Sohocki et al. 1997; Yang et al. 2002). The active form of the enzyme is a dimer (Ishiguro et al. 1991) and is inferred to have a molecule of pyridoxal phosphate associated with each monomer. This reaction allows the synthesis of alanine from intermediates of glucose metabolism in a well-fed person. Under fasting conditions, alanine, derived from protein breakdown, can be converted to pyruvate and used to synthesize glucose via the gluconeogenic pathway in liver, or fully oxidized via the TCA cycle in other tissues.
Inputs: L-Ala + 2OG
Outputs: L-Glu + Pyruvate
Location: cytosol
Enzyme or catalyst: PXLP-K314-GPT dimer, L-alanine:2-oxoglutarate transaminase activity (EC 2.6.1.2)
Where:
  L-Ala = L-alanine zwitterion
  2OG = 2-oxoglutarate(2-)
  L-Glu = L-glutamate(1-)
  PXLP-K314-GPT dimer = complex of 2 PXLP-K314-GPT
  PXLP-K314-GPT: with N6-pyridoxal phosphate-L-lysine at 314
PMID: 1931970, 9119391, 11863375
Next: step 8, step 9, step 5, step 7

Step 3. ME1 tetramer decarboxylates OA to PYR
Cytosolic malic enzyme (ME1, aka c-NADP-ME) oxidatively decarboxylates oxaloacetate (OA) to pyruvate (PYR). As the catalytic rate of this reaction is 5-25% of that of malate decarboxylation, its relevance is unclear ((Zelewski & Swierczyński, 1991; Bukato et al., 1995). ME1 exists as a dimer of dimers (Murugan & Hung, 2012; Hsieh et al., 2014), and a divalent metal such as Mg2+ or Mn2+ is essential for catalysis (Bukato et al., 1995; Chang & Tong, 2003).
Inputs: OA + H+
Outputs: CO2 + Pyruvate
Location: cytosol
Enzyme or catalyst: ME1 tetramer, oxaloacetate decarboxylase activity (EC 4.1.1.112)
Where:
  OA = oxaloacetate(2-)
PMID: 14596586, 7757881, 24998673, 1935931, 23284632
Follows, from another pathway: ME1 tetramerizes (in Regulation of pyruvate metabolism); PXLP-K259-GOT1 transaminates 2-OG and L-Asp (in Malate-aspartate shuttle)
Next: step 9, step 5, step 7

Step 4. Pyruvate kinase dephosphorylates PEP to PYR
Cytosolic pyruvate kinase catalyzes the transfer of a high-energy phosphate from phosphoenolpyruvate to ADP, forming pyruvate and ATP. This reaction, an instance of substrate-level phosphorylation, is essentially irreversible under physiological conditions.
Four isozymes of human pyruvate kinase have been described, L, R, M1 and M2. Isozymes L and R are encoded by alternatively spliced transcripts of the PKLR gene; isozymes M1 and M2 are encoded by alternatively spliced transcripts of PKM2. In the body, L pyruvate kinase is found in liver (Tani et al. 1988), R in red blood cells (Kanno et al. 1991), M1 in muscle, heart and brain (Takenaka et al. 1991), and M2 in early fetal tissues and tumors (e.g., Lee et al. 2008). In all cases, the active form of the enzyme is a homotetramer, activated by fructose 1,6-bisphosphate (Valentini et al. 2002; Dombrauckas et al. 2005). Mutations in PKLR have been associated with hemolytic anemias (e.g., Zanella et al. 2005).
Inputs: PEP + ADP + H+
Outputs: ATP + Pyruvate
Location: cytosol
Enzyme or catalyst: pyruvate kinase tetramer, pyruvate kinase activity (active unit: pyruvate kinase monomer) (EC 2.7.1.40)
Activators (+): F1,6PP
Inhibitors (-): PolyUb-PKM-1 | Ac-CoA | cAMP | ATP [nucleoplasm]
Where:
  PEP = phosphonatoenolpyruvate
  pyruvate kinase tetramer = any of pyruvate kinase M1 complex, pyruvate kinase M2 complex, pyruvate kinase L complex, pyruvate kinase R complex
  pyruvate kinase M1 complex = complex of Mg2+, 4 PKM-1, K+
  pyruvate kinase M2 complex = complex of 4 PKM-2, Mg2+, K+
  pyruvate kinase L complex = complex of 4 PKLR-2, Mg2+, K+
  pyruvate kinase R complex = complex of 4 PKLR-1, Mg2+, K+
  F1,6PP = beta-D-fructofuranose 1,6-bisphosphate(4-)
  PolyUb-PKM-1: with ubiquitinylated lysine
  Ac-CoA = acetyl-CoA(4-)
  cAMP = 3',5'-cyclic AMP(1-)
PMID: 15982340, 34383978, 3126495, 11960989, 2040271, 18191611, 15996096, 1896471
Follows, from another pathway: Enolase dimers dehydrates 2PG (in Glycolysis); Transcriptional activation of PKLR gene by ChREBP:MLX (in ChREBP activates metabolic gene expression)
Next: step 8, step 9, step 5, step 7

Step 5. LDH tetramer reduces PYR to LACT
Cytosolic lactate dehydrogenase (LDH) catalyzes the freely reversible reaction of pyruvate (PYR) and NADH + H+ to form lactate (LACT) and NAD+ (reviewed in Khan et al., 2020). In liver parenchymal cells, this reaction allows lactate from red blood cells and exercising muscle to be converted to pyruvate which in turn is typically used for gluconeogenesis which also consumes the NADH from the reaction.
Lactate dehydrogenase is active as a tetramer. Two isoforms of lactate dehydrogenase, A and B, are widely expressed in human tissues, and all five tetramers - A4, A3B, A2B2, AB3, and B4 - are found (Read et al. 2001; Sakai et al. 1987; Yu et al. 2001). A third isoform, C, and its tetramer, C4, are found in testis (Millan et al. 1987; LeVan & Goldberg 1991). A fourth isoform, LDHAL6A, is less fully characterized than these others but limited data suggest that it may be testis-specific (Chen et al. 2009). LDH activity, but not protein level, is negatively regulated by ubiquitination of the LDHA subunit (Maitland et al., 2021).
Inputs: NADH + Pyruvate + H+
Outputs: LACT + NAD
Location: cytosol
Enzyme or catalyst: LDH tetramer, L-lactate dehydrogenase (NAD+) activity (EC 1.1.1.27)
Inhibitors (-): PolyUb-LDHA
Where:
  LACT = (S)-lactate
  LDH tetramer = any of lactate dehydrogenase A2B2 complex, lactate dehydrogenase A3B complex, lactate dehydrogenase A4 complex, lactate dehydrogenase AB3 complex, LDHB tetramer, LDHC tetramer, LDHAL6A tetramer
  lactate dehydrogenase A2B2 complex = complex of 2 LDHB, 2 LDHA
  lactate dehydrogenase A3B complex = complex of LDHB, 3 LDHA
  lactate dehydrogenase A4 complex = complex of 4 LDHA
  lactate dehydrogenase AB3 complex = complex of 3 LDHB, LDHA
  LDHB tetramer = complex of 4 LDHB
  LDHC tetramer = complex of 4 LDHC
  LDHAL6A tetramer = complex of 4 LDHAL6A
  PolyUb-LDHA: with ubiquitinylated lysine
PMID: 3435492, 18351441, 34383978, 1996957, 2440048, 31886754, 11377399, 11276087
Leads on, in another pathway, to: lactate + H+ [cytosol] <=> lactate + H+ [extracellular] (in Proton-coupled monocarboxylate transport)

Step 6. LDH tetramer oxidises LACT to PYR
Cytosolic lactate dehydrogenase (LDH) catalyzes the freely reversible reaction of pyruvate (PYR) and NADH + H+ to form lactate (LACT) and NAD+ (reviewed in Khan et al., 2020). In liver parenchymal cells, this reaction allows lactate from red blood cells and exercising muscle to be converted to pyruvate which in turn is typically used for gluconeogenesis which also consumes the NADH from the reaction.
Lactate dehydrogenase is active as a tetramer. Two isoforms of lactate dehydrogenase, A and B, are widely expressed in human tissues, and all five tetramers - A4, A3B, A2B2, AB3, and B4 - are found (Read et al. 2001; Sakai et al. 1987; Yu et al. 2001). A third isoform, C, and its tetramer, C4, are found in testis (Millan et al. 1987; LeVan & Goldberg 1991). A fourth isoform, LDHAL6A, is less fully characterized than these others but limited data suggest that it may be testis-specific (Chen et al. 2009). LDH activity, but not protein level, is negatively regulated by ubiquitination of the LDHA subunit (Maitland et al., 2021).
Inputs: LACT + NAD
Outputs: NADH + Pyruvate + H+
Location: cytosol
Enzyme or catalyst: LDH tetramer, L-lactate dehydrogenase (NAD+) activity (EC 1.1.1.27)
Inhibitors (-): PolyUb-LDHA
PMID: 3435492, 18351441, 34383978, 1996957, 2440048, 31886754, 11377399, 11276087
Next: step 8, step 9, step 7

Step 7. VDAC1 transports PYR from cytosol to mitochondrial intermembrane space
Like other ions and metabolites, pyruvate (PYR) probably crosses the outer mitochondrial membrane through the relatively non-specific, voltage-dependent anion-selective channel protein 1 (VDAC1). The channel is in a high-conductance, moderately anion-selective state at low membrane potentials (McCommis & Finck, 2015; Najbauer et al., 2022). VDAC1 is inhibited by NO (Cheng et al., 2011). It is unknown if VDAC1 needs to be in the open state to pass PYR. However, humans with defective VDAC1 show impaired PYR oxidation and ATP production (Huizing et al. 1996). The role of VDAC1 in mitochondrial dysfunction and disease was reviewed in Varughese et al., 2021.
Inputs: Pyruvate [cytosol]
Outputs: Pyruvate [mitochondrial intermembrane space]
Enzyme or catalyst: VDAC1 [mitochondrial outer membrane], voltage-gated monoatomic anion channel activity
Inhibitors (-): NO [cytosol]
Where:
  NO = nitric oxide
PMID: 25748677, 8726225, 34359907, 21156174, 35164499
Next: step 8

Step 8. MPC1:MPC2 imports PYR, H+ to mitochondrial matrix
Pyruvate (PYR) and a proton (H+) are cotransported from the mitochondrial intermembrane space to the mitochondrial matrix, mediated by a complex of mitochondrial pyruvate carriers located in the inner mitochondrial membrane. The complex is a heterodimer of MPC2 with either MCP1 or, in testis, MPC1L (Bricker et al., 2012; McCommis & Finck, 2015; Vanderperre et al., 2016; Lee et al., 2020; reviewed in Quesñay et al., 2020). However, the viability of an MPC2 oligomer has been shown, as well (Nagampalli et al., 2018). The proton gradient across the inner mitochondrial membrane must be maintained for ATP production. Transport of PYR across this membrane would collapse this gradient; therefore, PYR is cotransported with H+. Studies of pyruvate uptake in rats indicate that it is specific, saturable, and competitively inhibitable, indicating a specific role for a membrane transport protein (Papa et al. 1971, Halestrap & Denton 1974), and the stoichiometry of the human reaction is inferred from this work. Mutations in MPC1 or MPC2 can lead to mitochondrial pyruvate carrier deficiency (MPYCD, MIM:614741; Bricker et al., 2012; Pujol et al., 2023).
Inputs: Pyruvate [mitochondrial intermembrane space] + H+ [mitochondrial intermembrane space]
Outputs: H+ [mitochondrial matrix] + Pyruvate [mitochondrial matrix]
Enzyme or catalyst: MPC dimer [mitochondrial inner membrane], pyruvate transmembrane transporter activity
Where:
  MPC dimer = any of MPC1:MPC2, MPC1L:MPC2, MPC2 dimer
  MPC1:MPC2 = complex of MPC1, MPC2
  MPC1L:MPC2 = complex of MPC2, MPC1L
  MPC2 dimer = complex of 2 MPC2
PMID: 22628558, 25748677, 4822737, 33227948, 11945601, 29472561, 32403431, 36417180, 27317664
Next: step 15, step 14, step 12
Leads on, in another pathway, to: PDH E1 decarboxylates PYR, transferring acetyl to DLAT (in PDH complex synthesizes acetyl-CoA from PYR)

Step 9. Cytosolic H2O2 decarboxylates PYR to acetate
In the presence of hydrogen peroxide (H2O2), pyruvate (PYR) is converted to acetate non-enzymatically. H2O2 is the end product of reactive oxygen species (ROS) degradation, usually from the reduction of superoxide (O2-). Under typical cell culture conditions, when there is active PDH and aKGDH, ROS contribute to around 5-15% of the acetate production. Thus, pyruvate may naturally function as a ROS scavenger (Liu et al., 2018).
Inputs: Pyruvate + H2O2
Outputs: CO2 + acetate + H2O
Location: cytosol
PMID: 30245009
Follows, from another pathway: SOD1 catalyzes 2H+ + 2O2.- => O2 + H2O2 (cytosol) (in Detoxification of Reactive Oxygen Species)

Step 10. ME2 tetramer decarboxylates MAL to PYR
One hallmark of cancer is altered cellular metabolism. Malic enzymes (MEs) are a family of homotetrameric enzymes that catalyse the reversible oxidative decarboxylation of L-malate to pyruvate, with a simultaneous reduction of NAD(P)+ to NAD(P)H. As MEs generate NADPH and NADH, they may play dual roles in energy production and reductive biosynthesis. Humans possess three ME isoforms; ME1 is cytosolic and utilises NADP+, ME3 is mitochondrial and can utilise NADP+ and ME2 is mitochondrial and can utilise either NAD+ or NADP+ (Chang & Tong 2003).
Mitochondrial NAD-dependent malic enzyme (ME2, aka m-NAD(P)-ME) oxidatively decarboxylates (s)-malate (MAL) to pyruvate (PYR) and CO2 using NAD+ as cofactor (Loeber et al. 1991, Tao et al. 2003). ME2 exists as a dimer of dimers and requires a divalent metal such as Mg2+ for catalysis (Chang & Tong 2003, Murugan & Hung 2012). Unlike the other MEs, ME2's enzymatic activity can be allosterically activated by fumarate (FUMA) and inhibited by ATP (Yang et al. 2002). ME2 could play a critical role in cutaneous melanoma progression, the most life-threatening neoplasm of the skin. Targeting ME2 could be a novel approach to inhibiting melanoma cell proliferation and growth (Chang et al. 2015). ME2 has also been demonstrated to be involved in glioblastoma multiforme (GBM) growth, invasion and migration. Inhibition of ME2 could potentially be therapeutic in the treatment of GBM (Cheng et al. 2016).
Inputs: MAL + NAD
Outputs: CO2 + NADH + Pyruvate
Location: mitochondrial matrix
Enzyme or catalyst: ME2:Mg2+ tetramer, malate dehydrogenase (decarboxylating) (NAD+) activity (EC 1.1.1.39)
Activators (+): FUMA
Inhibitors (-): ATP
Where:
  ME2:Mg2+ tetramer = complex of 2 ME2:Mg2+ dimer
  ME2:Mg2+ dimer = complex of 2 ME2:Mg2+
  ME2:Mg2+ = complex of ME2, Mg2+
  FUMA = fumarate(2-)
PMID: 12962632, 14596586, 7757881, 1993674, 23284632, 27166188, 12121650, 25202825
Follows, from another pathway: fumarate + H2O => (S)-malate (in Citric acid cycle (TCA cycle))
Next: step 14, step 12
Leads on, in another pathway, to: PDH E1 decarboxylates PYR, transferring acetyl to DLAT (in PDH complex synthesizes acetyl-CoA from PYR)

Step 11. ME3 tetramer decarboxylates MAL to PYR
NADP-dependent malic enzyme (ME3, aka m-NADP-ME) is a mitochondrial enzyme that oxidatively decarboxylates (s)-malate (MAL) to pyruvate (PYR) and CO2 using NADP+ and Mg2+ as cofactors. ME3 forms a tetramer (Loeber et al., 1994; Grell et al., 2023). ME3 may play a role in insulin secretion, but how it does this in pancreatic beta cells has yet to be established (Hasan et al., 2015; reviewed in Jezek et al., 2021).
Malic enzymes (MEs) are a family of homotetrameric enzymes that catalyze the reversible oxidative decarboxylation of L-malate to pyruvate, with a simultaneous reduction of NAD(P)+ to NAD(P)H. As MEs generate NADPH and NADH, they may play roles in energy production and reductive biosynthesis. Humans possess three ME isoforms: ME1 is cytosolic and utilizes NADP+, ME3 is mitochondrial and can utilize NADP+, and ME2 is mitochondrial and can utilize either NAD+ or NADP+ (Chang & Tong, 2003; Murugan & Hung, 2012).
Inputs: MAL + NADP+
Outputs: CO2 + NADPH + Pyruvate
Location: mitochondrial matrix
Enzyme or catalyst: ME3:Mg2+ tetramer, malate dehydrogenase (decarboxylating) (NADP+) activity (EC 1.1.1.40)
Where:
  ME3:Mg2+ tetramer = complex of 2 ME3:Mg2+ dimer
  ME3:Mg2+ dimer = complex of 2 ME3:Mg2+
  ME3:Mg2+ = complex of ME3, Mg2+
PMID: 36590518, 14596586, 33572903, 7818469, 23284632, 25594249
Follows, from another pathway: fumarate + H2O => (S)-malate (in Citric acid cycle (TCA cycle))
Next: step 15, step 14, step 12
Leads on, in another pathway, to: PDH E1 decarboxylates PYR, transferring acetyl to DLAT (in PDH complex synthesizes acetyl-CoA from PYR)

Step 12. PC carboxylates PYR to OA
Mitochondrial pyruvate carboxylase (PC) catalyzes the irreversible reaction of pyruvate (PYR), bicarbonate (HCO3-), and ATP to form oxaloacetate (OA), ADP, phosphate, (Pi), and H+. The enzyme is biotinylated and is active as a tetramer. The protein structure and function have been characterized in detail (Jitrapakdee et al., 2008; Jitrapakdee & Wallace, 1999; Lopez-Alonso et al., 2022). The reaction proceeds in two steps, with the biotin modification carboxylated first (Wexler et al., 1998). It is highly sensitive to activation by acetyl-CoA and gets inhibited by 2-oxoglutarate, L-malate, and L-glutamate (Scrutton & White, 1974; Jitrapakdee et al., 2008). Activation of PC by acetyl-CoA produced from lipolysis and leading to excess gluconeogenesis is the central mechanism of metabolic syndrome and diabetes (reviewed in Lao-On et al., 2018). Both normal and defective forms of the human enzyme have been described, with deficiency leading to lactic acidosis and potentially intellectual disability and death (MIM:266150; Carbone & Robinson, 2003; reviewed in Marin-Valencia et al., 2010).
Inputs: HCO3- + ATP + Pyruvate
Outputs: Pi + OA + ADP + H+
Location: mitochondrial matrix
Enzyme or catalyst: PC tetramer, pyruvate carboxylase activity (active unit: Btn-PC) (EC 6.4.1.1)
Activators (+): Ac-CoA
Inhibitors (-): L-Glu | MAL | 2OG
Where:
  HCO3- = hydrogencarbonate
  PC tetramer = complex of Mn2+, 4 Btn-PC
  Btn-PC: with N6-biotinyl-L-lysine at 1144
PMID: 29362846, 12437512, 20598931, 10229653, 9585002, 36261450, 18613815, 4826475
Follows, from another pathway: DLAT trimer transfers acetyl to CoA (in PDH complex synthesizes acetyl-CoA from PYR)
Next: step 13
Leads on, in another pathway, to: PCK2 phosphorylates OA to yield PEP (in Gluconeogenesis); GOT2 transaminates OA and L-Glu (in Malate-aspartate shuttle); CS acetylates OA to citrate (in Citric acid cycle (TCA cycle))

Step 13. FAHD1 dimer hydrolyses OA to PYR
Fumarylacetoacetate hydrolase domain containing protein 1 (FAHD1) (Pircher et al. 2011, 2015, Jansen-Duerr et al. 2016) was identified to display a bi-functional catalytic mechanism (Weiss et al. 2018), being able to hydrolyse acylpyruvates (Pircher et al. 2011) similar to fumarylpyruvate hydrolase NagK of Ralstonia sp. (acetylpyruvate: vmax = 0,135 µmol/min/mg, KM = 4,6 µM), and to cleave oxaloacetate (OAA) via decarboxylation (Pircher et al. 2015) (OAA: vmax = 0,21 µmol/min/mg, KM = 32 µM). The enzyme is of dimeric form (Manjasetty et al. 2004) and uses Mg2+ or Mn2+ as cofactor. It is localized in the mitochondrial matrix (Pircher et al. 2011, Trukhina et al. 2002, Di Berardino et al. 1996). Its identification as ODx (Pircher et al. 2015) renders FAHD1 a possible antagonist to pyruvate carboxylase (PC) at a central position in the TCA cycle(Jansen-Duerr et al. 2016). It is believed that the ability of FAHD1 to decarboxylate OAA provides the basis of its requirement for maintaining healthy mitochondria in certain cells and tissues (Taferner et al. 2015, Petit et al. 2017). However, further studies of this topic are warranted.
Inputs: OA + H+
Outputs: CO2 + Pyruvate
Location: mitochondrial matrix
Enzyme or catalyst: FAHD1:Mg2+ dimer, oxaloacetate decarboxylase activity (EC 4.1.1.112)
Where:
  FAHD1:Mg2+ dimer = complex of 2 FAHD1:Mg2+
  FAHD1:Mg2+ = complex of FAHD1, Mg2+
PMID: 28286170, 21878618, 25575590, 15551868
Follows, from another pathway: MDH2 dimer dehydrogenates MAL (in Citric acid cycle (TCA cycle))
Next: step 15, step 14, step 12
Leads on, in another pathway, to: PDH E1 decarboxylates PYR, transferring acetyl to DLAT (in PDH complex synthesizes acetyl-CoA from PYR)

Step 14. Mitochondrial H2O2 decarboxylates PYR to acetate
In the presence of hydrogen peroxide (H2O2), pyruvate (PYR) is converted to acetate non-enzymatically. H2O2 is the end product of reactive oxygen species (ROS) degradation, usually from the reduction of superoxide (O2-). Under typical cell culture conditions, when there is active PDH and aKGDH, ROS contribute to around 5-15% of the acetate production. Thus, pyruvate may naturally function as a ROS scavenger (Liu et al., 2018).
Inputs: H2O2 + Pyruvate
Outputs: CH3COO- + CO2 + H2O
Location: mitochondrial matrix
Where:
  CH3COO- = acetate
PMID: 30245009
Follows, from another pathway: SOD2 catalyzes 2H+ + 2O2.- => O2 + H2O2 (mitochondrial matrix) (in Detoxification of Reactive Oxygen Species)

Step 15. LDHAL6B reduces PYR to LACT
LDHAL6B (L-lactate dehydrogenase A-like 6B) catalyzes the reaction of PYR (pyruvate) and NADH + H+ to form LACT (lactate) and NAD+. The LDHAL6B protein is the inferred product of an open reading frame transcribed in the testis (Wang et al. 2005). Its mitochondrial localization is inferred from the presence of a mitochondrial localization sequence at its amino terminus (Holmes and Goldberg 2009). A physiological role for lactate formation from the abundant pyruvate and NADH expected in rapidly respiring mitochondria is not straightforward to imagine, however.
Inputs: NADH + H+ + Pyruvate
Outputs: NAD + LACT
Location: mitochondrial matrix
Enzyme or catalyst: LDHAL6B, L-lactate dehydrogenase (NAD+) activity (EC 1.1.1.27)
PMID: 15870898, 19679512
Leads on, in another pathway, to: SIRT4 cleaves lipoyl from DLAT (in Regulation of pyruvate dehydrogenase (PDH) complex)

Step 16. GLO1 dimer:2xZn2+ transforms MGXL and GSH to (R)-S-LGSH
Lactoylglutathione lyase (GLO1) catalyses the transformation of methylglyoxal (MGXL) and glutathione (GSH) to (R)-S-lactoylglutathione ((R)-S-LGSH), an intermediate in pyruvate metabolism. MGXL is a reactive 2-oxoaldehyde byproduct of normal metabolism that is a carcinogen and a mutagen (Ridderstrom et al. 1998). This is the first step in the glyoxalase system, a critical two-step detoxification system for MGXL.
Inputs: MGXL + GSH
Outputs: (R)-S-LGSH
Location: cytosol
Enzyme or catalyst: GLO1 dimer:2xZn2+, lactoylglutathione lyase activity (EC 4.4.1.5)
Where:
  MGXL = methylglyoxal
  GSH = glutathionate(1-)
  (R)-S-LGSH = (R)-S-lactoylglutathionate(1-)
  GLO1 dimer:2xZn2+ = complex of 2 GLO1, 2 Zn2+
PMID: 9705294
Next: step 17

Step 17. HAGH hydrolyses (R)-S-LGSH to GSH and LACT
In the second step of the glyoxalase system, hydroxyacylglutathione hydrolase (HAGH) catalyses the hydrolysis of (R)-S-lactoylglutathione ((R)-S-LGSH) to glutathione (GSH) and D-lactate (D-LACT) (Ridderstrom et al. 1996). The HAGH gene can produce two forms of the protein, form 1 is mitochondrial whereas form 2 is cytosolic (Cordell et al. 2004). HAGH is monomeric but requires two Zn2+ ions for activity (Cameron et al. 1999). This reaction completes the detoxification of methylglyoxal, a reactive byproduct of pyruvate metabolism.
Inputs: H2O + (R)-S-LGSH
Outputs: (2Fe-2S)(1+) + H+ + D-LACT
Location: cytosol
Enzyme or catalyst: HAGH-2:2xZn2+, hydroxyacylglutathione hydrolase activity (EC 3.1.2.6)
Where:
  (2Fe-2S)(1+) = di-mu-sulfido-diiron(1+)
  D-LACT = (R)-lactate
  HAGH-2:2xZn2+ = complex of HAGH-2, 2 Zn2+
PMID: 10508780, 15117945, 8550579

Members (sub-pathways included) (49): ARMC8, DLAT, DLD, FAHD1, GID4, GID8, GLO1, GPT, GSTZ1, HAGH, LDHA, LDHAL6A, LDHAL6B, LDHB, LDHC, MAEA, ME1, ME2, ME3, MKLN1, MPC1, MPC1L, MPC2, NEK1, PC, PDHA1, PDHA2, PDHB, PDHX, PDK1, PDK2, PDK3, PDK4, PDP1, PDP2, PDPR, PGAM5, PKLR, PKM, RANBP9, RMND5A, RMND5B, RPS27A, SIRT4, UBA52, UBB, UBC, VDAC1, WDR26